MNXR105776: Y+LAT2 Utilized transport

Reaction: L-valine [side 1] + Na(+) [side 1] + L-tyrosine [side 2] = L-valine [side 2] + Na(+) [side 2] + L-tyrosine [side 1]
Mass and charge balanced. Transport between compartments.

The same reaction in each source database:
- BiGG r1859 (Y+LAT2 Utilized transport): Sodium [cytosol] + L-Valine [cytosol] + L-Tyrosine [extracellular] = L-Tyrosine [cytosol] + Sodium [extracellular] + L-Valine [extracellular]
- VMH r1859: Sodium [extracellular] + L-tyrosine [cytosol] + L-valine [extracellular] => Sodium [cytosol] + L-tyrosine [extracellular] + L-valine [cytosol]
